Other reactions (part 10 of 36)

ModelSEED model template for human. Each reaction is followed by the functional roles that bring it into a model.

L-Methionine + H+ <=> CO2 + 3-Methylthiopropanamine (rxn00458; conditional)
Pyruvate + UTP <=> UDP + Phosphoenolpyruvate + H+ (rxn00460; conditional)
Ornithine + 2 Benzoyl-CoA <=> 2 CoA + 2 H+ + L-Ornithuric acid (rxn00464; conditional)
H2O + 2 H+ + Citrulline <=> CO2 + NH3 + Ornithine (rxn00465; conditional)
2-Oxoglutarate + Ornithine <=> H2O + L-Glutamate + H+ + 3,4-Dihydro-2H-Pyrrole-2-carboxylate (rxn00468; conditional)
H2O + NAD + L-Tryptophan <=> NADH + NH3 + H+ + Indolepyruvate (rxn00475; conditional)
  requires: tryptophan dehydrogenase (EC 1.4.1.19)
H2O + NADP + L-Tryptophan <=> NADPH + NH3 + H+ + Indolepyruvate (rxn00476; conditional)
  requires: tryptophan dehydrogenase (EC 1.4.1.19)
S-Adenosyl-L-methionine + L-Tryptophan <=> S-Adenosyl-homocysteine + H+ + Abrine (rxn00482; gapfilling)
ATP + L-Phenylalanine <=> PPi + H+ + N-Adenylyl-L-phenylalanine (rxn00486; conditional)
L-Aspartate + Phenylpyruvate <=> Oxaloacetate + L-Phenylalanine (rxn00494; conditional)
Pyruvate + ITP <=> Phosphoenolpyruvate + H+ + IDP (rxn00517; conditional)
D-Glucose + ITP <=> H+ + D-glucose-6-phosphate + IDP (rxn00518; conditional)
ATP + L-Arginine + L-Tyrosine <=> PPi + AMP + H+ + Kyotorphin (rxn00528; conditional)
CTP + D-fructose-6-phosphate <=> H+ + CDP + D-fructose-1,6-bisphosphate (rxn00554; conditional)
UTP + D-fructose-6-phosphate <=> UDP + H+ + D-fructose-1,6-bisphosphate (rxn00556; conditional)
ITP + D-fructose-6-phosphate <=> H+ + IDP + D-fructose-1,6-bisphosphate (rxn00557; conditional)
H2O + Nitrite <=> O2 + Hydroxylamine (rxn00570; conditional)
H2O2 + Acetaldehyde + Nitrite <=> H2O + O2 + Nitroethane (rxn00573; conditional)
NAD + 1,2-Dihydroxycyclohexa-3,5-diene-1-carboxylate <=> NADH + CO2 + Catechol (rxn00591; gapfilling)
Glycine + Succinyl-CoA <=> CoA + 2-Amino-3-oxoadipate (rxn00600; gapfilling)
NADP + D-glucitol 6-phosphate <=> NADPH + H+ + D-glucose-6-phosphate (rxn00603; conditional)
  requires: aldose-6-phosphate reductase (NADPH) (EC 1.1.1.200)
NADP + Glycerol-3-phosphate <=> NADPH + H+ + Glyceraldehyde3-phosphate (rxn00613; conditional)
  requires: glycerol-3-phosphate 1-dehydrogenase (NADP+) (EC 1.1.1.177)
D-Glucose + Glycerol-3-phosphate <=> D-glucose-6-phosphate + Glycerol (rxn00617; conditional)
UDP-galactose + Glycerol-3-phosphate <=> UDP + H+ + 2-(alpha-D-Galactosyl)-sn-glycerol 3-phosphate (rxn00618; conditional)
UDP-galactose + Glycerol-3-phosphate <=> UDP + H+ + alpha-D-Galactosyl-(1,1')-sn-glycerol 3-phosphate (rxn00619; conditional)
  requires: sn-glycerol-3-phosphate 1-galactosyltransferase (EC 2.4.1.96)
S + Sulfite <=> H2S2O3 (rxn00625; gapfilling)
NADP + D-Fructose <=> NADPH + H+ + 5-Dehydro-D-fructose (rxn00631; conditional)
  requires: fructose 5-dehydrogenase (NADP+) (EC 1.1.1.124)
D-Glucose + D-Fructose <=> Gluconolactone + Sorbitol (rxn00633; conditional)
  requires: glucose-fructose oxidoreductase (EC 1.1.99.28)
ITP + D-Fructose <=> H+ + D-fructose-6-phosphate + IDP (rxn00635; conditional)
H2O + 2 Glucose-1-phosphate <=> 2 Phosphate + Maltose (rxn00703; conditional)
O2 + Hydrouracil <=> H2O2 + Uracil (rxn00718; conditional)
Malonyl-CoA + Anthranilate <=> CoA + N-Malonylanthranilate (rxn00730; conditional)
H+ + Anthranilate <=> CO2 + Aniline (rxn00731; conditional)
0.5 O2 + Phosphate + H+ + 2-Oxobutyrate <=> H2O + CO2 + Propionyl phosphate (rxn00734; gapfilling)
3-phosphoadenylylsulfate + Choline <=> Adenosine 3-5-bisphosphate + H+ + Choline sulfate (rxn00755; conditional)
  requires: choline sulfotransferase (EC 2.8.2.6)
H2O + Glycerol 2-phosphate <=> Phosphate + Glycerol (rxn00766; conditional)
PPi + Glycerol <=> Phosphate + H+ + Glycerol-3-phosphate (rxn00767; conditional)
ATP + ribose-5-phosphate <=> ADP + H+ + Ribose 1,5-bisphosphate (rxn00771; conditional)
ADP + H+ + ribose-5-phosphate <=> Phosphate + ADPribose (rxn00773; conditional)
ATP + CoA + BIOT <=> PPi + AMP + Biotinyl-CoA (rxn00793; conditional)
2 S + Dethiobiotin <=> H+ + BIOT + H2S (rxn00796; gapfilling)
D-Ribose <=> D-Ribulose (rxn00798; conditional)
Acetyl-CoA + L-Leucine <=> CoA + H+ + N-Acetyl-L-leucine (rxn00805; conditional)
O2 + Galactose <=> H2O2 + D-galacto-Hexodialdose (rxn00815; conditional)
  requires: galactose oxidase (EC 1.1.3.9)
D-Glucose + dATP <=> H+ + D-glucose-6-phosphate + dADP (rxn00841; conditional)
D-Fructose + dATP <=> H+ + D-fructose-6-phosphate + dADP (rxn00842; conditional)
NADPH + O2 + H+ + Methane <=> H2O + NADP + Methanol (rxn00844; conditional)
L-Glutamine + D-Alanine <=> NH3 + gamma-L-Glutamyl-D-alanine (rxn00850; conditional)
H2O + 2 NAD + L-Histidinol <=> 2 NADH + 6 H+ + L-Histidine (rxn00859; conditional)
  requires: histidinol dehydrogenase (EC 1.1.1.23)
Acetyl-CoA + L-Histidine <=> CoA + H+ + N-Acetyl-L-histidine (rxn00861; conditional)
Isobutyryl-CoA <=> Butyryl-CoA (rxn00877; conditional)
S-Adenosyl-L-methionine + L-Inositol <=> S-Adenosyl-homocysteine + H+ + 4-O-Methyl-myo-inositol (rxn00886; conditional)
S-Adenosyl-L-methionine + L-Inositol <=> S-Adenosyl-homocysteine + H+ + 6-O-Methyl-myo-inositol (rxn00887; gapfilling)
H2O + sn-glycero-3-Phospho-1-inositol <=> H+ + Glycerol-3-phosphate + L-Inositol (rxn00889; conditional)
H2O + NAD + N-Acetyl-D-glucosamine <=> NADH + 2 H+ + N-Acetyl-D-glucosaminate (rxn00893; conditional)
  requires: N-acetylhexosamine 1-dehydrogenase (EC 1.1.1.240)
H2O + O2 + N-Acetyl-D-glucosamine <=> H2O2 + H+ + N-Acetyl-D-glucosaminate (rxn00894; conditional)
  requires: N-acylhexosamine oxidase (EC 1.1.3.29)
UDP-galactose + N-Acetyl-D-glucosamine <=> UDP + H+ + N-Acetyllactosamine (rxn00896; conditional)
NAD + CoA + 3-Methyl-2-oxobutanoate <=> NADH + CO2 + Isobutyryl-CoA (rxn00899; conditional)
2-Dehydropantoate <=> Formaldehyde + 3-Methyl-2-oxobutanoate (rxn00905; conditional)
  requires: 2-dehydropantoate aldolase (EC 4.1.2.12)
5-10-Methylenetetrahydrofolate + FADH2 <=> FAD + 5-Methyltetrahydrofolate (rxn00909; gapfilling)
S-Adenosyl-L-methionine + Phenol <=> S-Adenosyl-homocysteine + H+ + Anisole (rxn00922; conditional)
UDP-glucose + Phenol <=> UDP + H+ + Aryl beta-D-glucoside (rxn00923; conditional)
H2O + Arylsulfate <=> Sulfate + H+ + Phenol (rxn00925; conditional)
NAD + CoA + Hexadecanal <=> NADH + H+ + Palmitoyl-CoA (rxn00944; conditional)
  requires: hexadecanal dehydrogenase (acylating) (EC 1.2.1.42)
Acetyl-CoA + Citrate <=> Acetate + (3S)-Citryl-CoA (rxn00972; conditional)
ITP + D-Mannose <=> H+ + IDP + D-mannose-6-phosphate (rxn00976; conditional)
dATP + D-Mannose <=> H+ + dADP + D-mannose-6-phosphate (rxn00978; conditional)
S-Adenosyl-L-methionine + Carboxylic acid <=> S-Adenosyl-homocysteine + H+ + Fatty acid methyl ester (rxn00982; conditional)
L-Glutamine + Phenylpyruvate <=> L-Phenylalanine + 2-Oxoglutaramate (rxn01001; conditional)
L-Tryptophan + Phenylpyruvate <=> L-Phenylalanine + Indolepyruvate (rxn01002; conditional)
UTP + D-Glucuronate 1-phosphate <=> PPi + UDPglucuronate (rxn01006; gapfilling)
L-Lysine + Carbamoylphosphate <=> Phosphate + H+ + L-Homocitrulline (rxn01017; conditional)
Putrescine + Carbamoylphosphate <=> Phosphate + H+ + N-Carbamoylputrescine (rxn01020; conditional)
O2 + 2-Oxoglutarate + Thymine <=> CO2 + Succinate + 5-Hydroxymethyluracil (rxn01026; conditional)
ATP + CELB <=> ADP + H+ + cellobiose 6-phoshate (rxn01049; conditional)
O2 + CELB <=> H2O2 + Cellobiose-1,5-lactone (rxn01050; conditional)
  requires: cellobiose dehydrogenase (acceptor) (EC 1.1.99.18)
CELB <=> D-Glucosyl-D-mannose (rxn01052; conditional)
NADPH + O2 + H+ + Cholesterol <=> H2O + NADP + Cholesterol-5alpha,6beta-epoxide (rxn01059; gapfilling)
NADPH + O2 + H+ + Cholesterol <=> H2O + NADP + Cholesterol-5beta,6beta-epoxide (rxn01060; conditional)
NADPH + O2 + H+ + Cholesterol <=> H2O + NADP + 20alpha-Hydroxycholesterol (rxn01061; gapfilling)
H2O + Cholesteryl-beta-D-glucoside <=> D-Glucose + Cholesterol (rxn01065; conditional)
L-Threonine <=> D-Threonine (rxn01070; conditional)
  requires: threonine racemase (EC 5.1.1.6)
H2O + O2 + Aminoethanol <=> NH3 + H2O2 + Glycolaldehyde (rxn01072; conditional)
ATP + Glucuronate <=> ADP + D-Glucuronate 1-phosphate (rxn01077; gapfilling)
H+ + L-Asparagine + Hydroxylamine <=> NH3 + L-Aspartylhydroxamate (rxn01083; conditional)
O2 + 2,3-Dihydroxybenzoate <=> 2 H+ + 2-Carboxy-cis,cis-muconate (rxn01095; conditional)
  requires: 2,3-dihydroxybenzoate 2,3-dioxygenase (EC 1.13.11.28)
ATP + L-Serine + 2,3-Dihydroxybenzoate <=> ADP + Phosphate + H+ + 2,3-Dihydroxy-N-benzoyl-L-serine (rxn01097; gapfilling)
ATP + L-Serine + 2,3-Dihydroxybenzoate <=> PPi + AMP + H+ + 2,3-Dihydroxy-N-benzoyl-L-serine (rxn01098; gapfilling)
GTP + 3-Phosphoglycerate <=> GDP + 1,3-Bisphospho-D-glycerate (rxn01105; conditional)
UDP-galactose + Undecaprenylphosphate <=> UMP + alpha-D-Galactosyl-diphosphoundecaprenol (rxn01119; conditional)
  requires: undecaprenyl-phosphate galactose phosphotransferase (EC 2.7.8.6)
NADP + 2-keto-3-deoxygluconate <=> NADPH + H+ + (4S,5S)-4,5-Dihydroxy-2,6-dioxohexanoate (rxn01125; conditional)
  requires: 2-dehydro-3-deoxy-D-gluconate 6-dehydrogenase (EC 1.1.1.126)
H2O + O2 + Dimethylglycine <=> H2O2 + Formaldehyde + Sarcosine (rxn01141; conditional)
ADP + Thymidine <=> AMP + H+ + dTMP (rxn01144; conditional)
AMP + Thymidine <=> Adenosine + dTMP (rxn01147; conditional)
ATP + D-Arabinose <=> ADP + H+ + D-Arabinose5-phosphate (rxn01148; conditional)
NAD + D-Arabinose <=> NADH + H+ + D-Arabinono-1,4-lactone (rxn01149; conditional)
  requires: D-arabinose 1-dehydrogenase (EC 1.1.1.116) OR D-arabinose 1-dehydrogenase [NAD(P)+] (EC 1.1.1.117)
NADP + D-Arabinose <=> NADPH + H+ + D-Arabinono-1,4-lactone (rxn01150; conditional)
  requires: D-arabinose 1-dehydrogenase [NAD(P)+] (EC 1.1.1.117)
KDO <=> Pyruvate + D-Arabinose (rxn01151; conditional)
D-Arabinose <=> D-Ribulose (rxn01152; conditional)
ATP + L-Glutamate + Methanamine <=> ADP + Phosphate + H+ + N5-Methyl-L-glutamine (rxn01159; conditional)
H2O + N-Methyl-2-oxoglutaramate <=> 2-Oxoglutarate + Methanamine (rxn01161; conditional)
H2O + Methylguanidine <=> Urea + Methanamine (rxn01162; conditional)
ATP + CoA + Arachidonate <=> PPi + AMP + Arachidonyl-CoA (rxn01168; conditional)
H2O2 + Nitrite + 3-Oxopropanoate <=> H2O + O2 + 3-aci-Nitropropanoate (rxn01175; conditional)
NH3 + APS <=> Sulfate + 2 H+ + Adenosine 5'-phosphoramidate (rxn01185; conditional)
4-Hydroxy-2-ketopimelate <=> Pyruvate + 4-Oxobutanoate (rxn01202; conditional)
NAD + CoA + 4MOP <=> NADH + CO2 + Isovaleryl-CoA (rxn01207; conditional)
ADP + Phosphate + H+ + 10-Formyltetrahydrofolate <=> H2O + ATP + 5-Formyltetrahydrofolate (rxn01209; gapfilling)
L-Tryptophan + DMAPP <=> PPi + 4-(3-Methylbut-2-enyl)-L-tryptophan (rxn01212; conditional)
Isopentenyldiphosphate + DMAPP <=> PPi + Neryl diphosphate (rxn01214; conditional)
5-10-Methylenetetrahydrofolate + dCMP <=> Dihydrofolate + Deoxy-5-methylcytidylate (rxn01224; conditional)
  requires: deoxycytidylate C-methyltransferase (EC 2.1.1.54)
H2O + Lactose-6-phosphate <=> Phosphate + LACT (rxn01228; gapfilling)
FAD + LACT <=> FADH2 + 3-Ketolactose (rxn01229; gapfilling)
NADP + L-Sorbose <=> NADPH + H+ + 5-Dehydro-D-fructose (rxn01239; conditional)
  requires: sorbose 5-dehydrogenase (NADP+) (EC 1.1.1.123)
O2 + L-Sorbose <=> H2O2 + 5-Dehydro-D-fructose (rxn01240; conditional)
  requires: L-sorbose oxidase (EC 1.1.3.11)
Pyruvate + H+ + Lipoamide <=> CO2 + S-Acetyldihydrolipoamide (rxn01242; conditional)
2-Oxoglutarate + H+ + Lipoamide <=> CO2 + S-Succinyldihydrolipoamide (rxn01243; conditional)
H+ + 3-Methyl-2-oxobutanoate + Lipoamide <=> CO2 + S-(2-Methylpropionyl)-dihydrolipoamide (rxn01244; conditional)
H+ + 4MOP + Lipoamide <=> CO2 + S-(3-Methylbutanoyl)-dihydrolipoamide (rxn01245; gapfilling)
2 H2O2 + H+ + Palmitate <=> 3 H2O + CO2 + Pentadecanal (rxn01246; conditional)
  requires: fatty-acid peroxidase (EC 1.11.1.3)
UDP-glucose + Niacin <=> UDP + N-Glucosylnicotinate (rxn01263; conditional)
Glycine + Niacin <=> H2O + Nicotinurate (rxn01264; gapfilling)
NAD + GLCN <=> NADH + H+ + 5-Dehydrogluconate (rxn01276; conditional)
  requires: gluconate 5-dehydrogenase (EC 1.1.1.69)
H2O + 2-Phospho-D-glycerate <=> Phosphate + Glycerate (rxn01282; conditional)
NAD + L-Arabinose <=> NADH + H+ + L-Arabinono-1,5-lactone (rxn01288; gapfilling)
Acetyl-CoA + Neu5Ac <=> CoA + N-Acetyl-4-O-acetylneuraminate (rxn01318; conditional)
Acetyl-CoA + Neu5Ac <=> CoA + N-Acetyl-7-O-acetylneuraminate (rxn01319; conditional)
Acetyl-CoA + Neu5Ac <=> CoA + N-Acetyl-9-O-acetylneuraminate (rxn01320; conditional)
NADP + DHA <=> NADPH + H+ + Androstenedione (rxn01339; gapfilling)
NADPH + O2 + H+ + Androstenedione <=> H2O + NADP + 19-Hydroxyandrostenedione (rxn01340; gapfilling)
CTP + Sedoheptulose7-phosphate <=> H+ + CDP + Sedoheptulose 1,7-bisphosphate (rxn01346; gapfilling)
UTP + Sedoheptulose7-phosphate <=> UDP + H+ + Sedoheptulose 1,7-bisphosphate (rxn01347; gapfilling)
ITP + Sedoheptulose7-phosphate <=> H+ + IDP + Sedoheptulose 1,7-bisphosphate (rxn01348; gapfilling)
H+ + ABEE <=> CO2 + Aniline (rxn01356; conditional)
3-phosphoadenylylsulfate + Aniline <=> Adenosine 3-5-bisphosphate + H+ + Benzenamine sulfate (rxn01357; conditional)
NADP + S-Dihydroorotate <=> NADPH + H+ + Orotate (rxn01359; conditional)
O2 + 2-Oxoglutarate + Deoxyuridine <=> CO2 + Succinate + Uridine (rxn01369; conditional)
H2O + N(omega)-(ADP-D-ribosyl)-L-arginine <=> L-Arginine + ADPribose (rxn01376; conditional)
H2O + N(omega)-(ADP-D-ribosyl)-L-arginine <=> L-Arginine + ADPribose (rxn01376; gapfilling)
H2O + N1-Acetylspermidine <=> Acetate + Spermidine (rxn01402; gapfilling)
Putrescine + Spermidine <=> 1,3-Propanediamine + Homospermidine (rxn01405; conditional)
NAD + D-Carnitine <=> NADH + H+ + 3-Dehydrocarnitine (rxn01407; conditional)
  requires: (S)-carnitine 3-dehydrogenase (EC 1.1.1.254)
Carnitine <=> H2O + 4-(Trimethylammonio)but-2-enoate (rxn01410; conditional)
NADP + Sphingoid <=> NADPH + H+ + 3-Ketosphingosine (rxn01412; gapfilling)
NADH + H+ + 2-Oxoadipate <=> NAD + 2-Hydroxyadipate (rxn01417; conditional)
  requires: 2-oxoadipate reductase (EC 1.1.1.172)
H+ + Lipoamide + 2-Oxoadipate <=> CO2 + S-Glutaryldihydrolipoamide (rxn01424; gapfilling)
Glyoxalate + L-Kynurenine <=> Glycine + 4-(2-Aminophenyl)-2,4-dioxobutanoate (rxn01436; conditional)
H2O + O2 + GLUM <=> H2O2 + H+ + Glucosaminate (rxn01440; gapfilling)
H2O + N-Sulfo-D-glucosamine <=> Sulfate + GLUM (rxn01441; conditional)
ITP + GLUM <=> H+ + IDP + D-Glucosamine phosphate (rxn01442; conditional)
dATP + GLUM <=> H+ + dADP + D-Glucosamine phosphate (rxn01443; conditional)
S-Adenosyl-L-methionine + Indolepyruvate <=> S-Adenosyl-homocysteine + H+ + (S)-beta-Methylindolepyruvate (rxn01448; conditional)
H2O + NAD + D-Galacturonate <=> NADH + 2 H+ + D-Mucic acid (rxn01456; conditional)
  requires: uronate dehydrogenase (EC 1.1.1.203)
2-Oxoglutarate + D-3-Amino-isobutanoate <=> L-Glutamate + 3-Oxo-2-methylpropanoate (rxn01481; gapfilling)
Pyruvate + D-3-Amino-isobutanoate <=> L-Alanine + 3-Oxo-2-methylpropanoate (rxn01482; conditional)
H2O + D-fructose-1,6-bisphosphate <=> Phosphate + D-fructose-1-phosphate (rxn01491; gapfilling)
L-Dopa <=> NH3 + Caffeate (rxn01498; gapfilling)
H2O + HMG-CoA <=> CoA + H+ + Meglutol (rxn01502; conditional)
  requires: hydroxymethylglutaryl-CoA hydrolase (EC 3.1.2.5)
Succinyl-CoA + Meglutol <=> Succinate + HMG-CoA (rxn01503; conditional)
UDP-glucose + Sterol <=> UDP + H+ + Sterol 3-beta-D-glucoside (rxn01525; conditional)
Retinal <=> 11-cis-Retinal (rxn01532; conditional)
H2O + 2 O2 + Thiamin <=> 2 H2O2 + H+ + Thiamin acetic acid (rxn01536; conditional)
  requires: thiamine oxidase (EC 1.1.3.23)
2 H2O + Malonylurea <=> H+ + Urea + Malonate (rxn01542; gapfilling)
H2O + H+ + Guanosine <=> NH3 + Xanthosine (rxn01547; conditional)
ATP + L-Glutamate + Histamine <=> ADP + Phosphate + 2 H+ + N(alpha)-gamma-L-Glutamylhistamine (rxn01552; gapfilling)
ATP + L-Glutamate + Histamine <=> PPi + AMP + 2 H+ + N(alpha)-gamma-L-Glutamylhistamine (rxn01553; gapfilling)
D-glucose-6-phosphate + GDP-glucose <=> GDP + H+ + Trehalose 6-phosphate (rxn01561; conditional)
L-Valine + 3MOP <=> 3-Methyl-2-oxobutanoate + L-Isoleucine (rxn01577; conditional)
NADPH + O2 + H+ + Progesterone <=> H2O + NADP + Testosterone acetate (rxn01585; conditional)
NADP + Pregnenolone <=> NADPH + H+ + Progesterone (rxn01587; gapfilling)
ATP + Formate + Dihydrofolate <=> ADP + Phosphate + 10-Formyldihydrofolate (rxn01604; conditional)
H+ + 2-Amino-3-oxoadipate <=> CO2 + 5-Aminolevulinate (rxn01627; gapfilling)
Pyruvate + L-2,4-Diaminobutyrate <=> L-Alanine + L-Aspartate4-semialdehyde (rxn01645; conditional)
ATP + Farnesyldiphosphate <=> ADP + Farnesyl triphosphate (rxn01655; conditional)
Farnesyldiphosphate <=> PPi + (-)-ABA (rxn01659; gapfilling)
Farnesyldiphosphate <=> NPP (rxn01660; conditional)
D-threo-Isocitric acid <=> D-erythro-Isocitric acid (rxn01665; conditional)
NTP + Deoxycytidine <=> H+ + dCMP + NDP (rxn01668; conditional)
H+ + D-Galactose 1-phosphate + TTP <=> PPi + dTDP-galactose (rxn01676; conditional)
ribose-5-phosphate + ACTN <=> Acetaldehyde + 1-Deoxy-D-altro-heptulose 7-phosphate (rxn01687; conditional)
CELB + Chinone <=> Quinol + Cellobiose-1,5-lactone (rxn01700; conditional)
  requires: cellobiose dehydrogenase (acceptor) (EC 1.1.99.18)
Retinol <=> 11-cis-Retinol (rxn01703; conditional)
L-Serine + Pyrazole <=> H2O + beta-Pyrazol-1-ylalanine (rxn01711; conditional)
Feruloyl-CoA + Tyramine <=> CoA + H+ + N-Feruloyltyramine (rxn01718; conditional)
Acetyl-CoA + Aniline <=> CoA + N-Acetylarylamine (rxn01719; conditional)
UDP-glucose + Aniline <=> UDP + H+ + N-D-Glucosylarylamine (rxn01720; conditional)
  requires: arylamine glucosyltransferase (EC 2.4.1.71)
NAD + Carnitine <=> NADH + H+ + 3-Dehydrocarnitine (rxn01725; conditional)
  requires: carnitine 3-dehydrogenase (EC 1.1.1.108)
Acetyl-CoA + Carnitine <=> CoA + O-Acetylcarnitine (rxn01726; conditional)
H+ + Carnitine <=> CO2 + 2-Methylcholine (rxn01728; conditional)
CoA + GTP + Itaconate <=> Phosphate + GDP + Itaconyl-CoA (rxn01732; conditional)
CoA + ITP + Itaconate <=> Phosphate + IDP + Itaconyl-CoA (rxn01733; conditional)
3 H+ + 3 Malonyl-CoA + Benzoyl-CoA <=> 4 CoA + 3 CO2 + 2,4,6-Trihydroxybenzophenone (rxn01770; conditional)
NADPH + O2 + H+ + Benzoyl-CoA <=> H2O + NADP + 3-Hydroxybenzoyl-CoA (rxn01771; conditional)
Anthranilate + Benzoyl-CoA <=> CoA + N-Benzoylanthranilate (rxn01774; conditional)
Acetyl-CoA + D-Tryptophan <=> CoA + H+ + N-Acetyl-D-tryptophan (rxn01797; conditional)
O2 + 2-Oxoglutarate + Deoxyuridine <=> CO2 + Succinate + Uracil + Deoxyribonolactone (rxn01801; conditional)
Citramalyl-CoA <=> H2O + Itaconyl-CoA (rxn01804; conditional)
H2O + L-Arabinono-1,5-lactone <=> H+ + L-Arabinonate (rxn01829; gapfilling)
NADPH + O2 + H+ + Cyclopentanone <=> H2O + NADP + 5-Valerolactone (rxn01856; conditional)
H2O + NAD + (CH3)3N <=> NADH + 2 H+ + (CH3)3NO (rxn01861; conditional)
  requires: trimethylamine-N-oxide reductase (EC 1.6.6.9)
H2O + FAD + Betaine aldehyde <=> H+ + BET + FADH2 (rxn01869; gapfilling)
Glutaryl-CoA + Dihydrolipoamide <=> CoA + S-Glutaryldihydrolipoamide (rxn01873; gapfilling)
S-Adenosyl-L-methionine + Methyl sulfide <=> S-Adenosyl-homocysteine + Trimethylsulfonium (rxn01874; conditional)
  requires: thioether S-methyltransferase (EC 2.1.1.96)
H2O + Glycerophosphocholine <=> H+ + Glycerol + Phosphocholine (rxn01886; conditional)
H2O + CMP-N-acylneuraminate <=> CMP + H+ + N-Acylneuraminate (rxn01891; conditional)
CTP + N-Acylneuraminate <=> PPi + CMP-N-acylneuraminate (rxn01892; conditional)
3-Oxo-delta5-steroid <=> 3-Oxo-delta4-steroid (rxn01914; conditional)
H+ + 2-Dehydro-D-gluconate <=> H2O + 2-Dehydro-D-glucono-1,5-lactone (rxn01922; gapfilling)
ATP + 2-Phospho-D-glycerate <=> ADP + H+ + DPG (rxn01926; conditional)
O2 + 3-Hydroxyanthranilate <=> H2O2 + 6-Imino-5-oxocyclohexa-1,3-dienecarboxylate (rxn01928; conditional)
  requires: 3-hydroxyanthranilate oxidase (EC 1.10.3.5)
S-Adenosyl-L-methionine + 3-Hydroxyanthranilate <=> S-Adenosyl-homocysteine + H+ + 3-Hydroxy-4-methylanthranilate (rxn01929; conditional)
H+ + 3-Hydroxyanthranilate <=> CO2 + o-Aminophenol (rxn01931; conditional)
3 O2 + 2 3-Hydroxyanthranilate <=> 3 H2O2 + Cinnavalininate (rxn01932; gapfilling)
NADP + PGF2a <=> NADPH + H+ + Prostaglandin D2 (rxn01942; conditional)
  requires: prostaglandin-F synthase (EC 1.1.1.188)
Phosphate + N-Acetyl-D-mannosamine <=> H2O + N-Acetylmannosamine 6-phosphate (rxn01952; conditional)
NADPH + O2 + H+ + 4-Hydroxybenzyl cyanide <=> H2O + NADP + 4-Hydroxymandelonitrile (rxn01954; conditional)
UDP-glucose + 4-Hydroxymandelonitrile <=> UDP + H+ + Taxiphyllin (rxn01955; conditional)
H2O + D-Arabinono-1,4-lactone <=> H+ + D-Arabinonate (rxn01959; conditional)
O2 + D-Arabinono-1,4-lactone <=> H2O2 + H+ + D-erythro-Ascorbate (rxn01960; gapfilling)
NADPH + O2 + H+ + Cholesterol <=> H2O + NADP + 22beta-Hydroxycholesterol (rxn01965; gapfilling)
ATP + beta-Alanine + gamma-Glutamylcysteine <=> ADP + Phosphate + H+ + gamma-L-Glutamyl-L-cysteinyl-beta-alanine (rxn01979; conditional)
Carboxylic acid + Glycerophosphocholine <=> H2O + 3-Lysolecithin (rxn01982; conditional)
CoA + 2-Oxoglutarate + H+ + dTDP-4-acetamido-4,6-dideoxy-D-glucose <=> Acetyl-CoA + L-Glutamate + dTDP-4-oxo-6-deoxy-D-glucose (rxn01998; conditional)
NADP + Prostaglandin D2 <=> NADPH + H+ + (5Z,13E)-9alpha-Hydroxy-11,15-dioxoprosta-5,13-dienoate (rxn02018; conditional)
  requires: 15-hydroxyprostaglandin-D dehydrogenase (NADP+) (EC 1.1.1.196)
NADP + H+ + Hg <=> NADPH + Hg2+ (rxn02021; conditional)
H2O2 + 2 H+ + 2 I- <=> 2 H2O + I2 (rxn02022; conditional)
  requires: iodide peroxidase (EC 1.11.1.8)
Acetyl-CoA + Cortisol <=> CoA + Cortell (rxn02036; conditional)
3-phosphoadenylylsulfate + Cortisol <=> Adenosine 3-5-bisphosphate + H+ + Cortisol 21-sulfate (rxn02037; conditional)
NADPH + H+ + Cortisol <=> NADP + 11beta,17alpha,21-Trihydroxypregnenolone (rxn02040; gapfilling)
HCN + Cysteine <=> H+ + H2S + L-3-Cyanoalanine (rxn02041; conditional)
ITP + D-Hexose <=> H+ + IDP + D-Hexose 6-phosphate (rxn02043; conditional)
dATP + D-Hexose <=> H+ + dADP + D-Hexose 6-phosphate (rxn02044; conditional)
NADP + ACTN <=> NADPH + H+ + DTYL (rxn02049; gapfilling)
H+ + Glycolate + F- <=> H2O + HFA (rxn02050; conditional)
ATP + Sorbitol <=> ADP + H+ + D-glucitol 6-phosphate (rxn02057; conditional)
H2O + D-glucitol 6-phosphate <=> Phosphate + Sorbitol (rxn02058; conditional)
ITP + Sorbitol <=> H+ + IDP + D-glucitol 6-phosphate (rxn02059; conditional)
dATP + Sorbitol <=> H+ + dADP + D-glucitol 6-phosphate (rxn02060; conditional)
NAD + 1-Octanol <=> NADH + H+ + 1-Octanal (rxn02066; conditional)
  requires: octanol dehydrogenase (EC 1.1.1.73)
Sinapoyl-CoA + Glucarate <=> CoA + O-Sinapoylglucarate (rxn02076; conditional)
ATP + L-Glutamate + Ethylamine <=> ADP + Phosphate + H+ + L-Theanine (rxn02096; conditional)
  requires: glutamate---ethylamine ligase (EC 6.3.1.6)
H2O + L-Theanine <=> L-Glutamate + Ethylamine (rxn02097; conditional)
Nucleoside 5'-phosphate + Deoxynucleoside <=> Deoxynucleoside 5'-phosphate + Nucleoside (rxn02101; conditional)
L-Tryptophan + DMAPP <=> PPi + Dimethylallyltryptophan (rxn02109; conditional)
Acetyl-CoA + Citramalate <=> Acetate + L-Citramalyl-CoA (rxn02120; conditional)
Succinyl-CoA + Citramalate <=> Succinate + Citramalyl-CoA (rxn02121; conditional)
Pyruvate + Aminomalonate <=> L-Alanine + Oxomalonate (rxn02127; conditional)
H2O + Sepiapterin <=> NH3 + Xanthopterin-B2 (rxn02131; conditional)
FAD + Sphinganine <=> Sphingoid + FADH2 (rxn02135; conditional)
Glucarate + Chlorogenate <=> Quinate + 2-O-Caffeoylglucarate (rxn02150; conditional)
Pyruvate + D-Methionine <=> L-Alanine + 4-methylthio 2-oxobutyrate (rxn02153; conditional)
D-Arabinonate <=> H2O + 2-Dehydro-3-deoxy-D-pentonate (rxn02172; conditional)
NAD + Pregnan-21-ol <=> NADH + H+ + Pregnan-21-al (rxn02179; conditional)
  requires: 21-hydroxysteroid dehydrogenase (NAD+) (EC 1.1.1.150)
NADPH + H+ + Pregnan-21-al <=> NADP + Pregnan-21-ol (rxn02180; conditional)
  requires: 21-hydroxysteroid dehydrogenase (NADP+) (EC 1.1.1.151)
2-Oxoglutarate + L-Norleucine <=> L-Glutamate + 2-Oxohexanoate (rxn02188; conditional)
Acetyl-CoA + Gentamicin C1a <=> CoA + H+ + N2'-Acetylgentamicin C1a (rxn02191; conditional)
Acetyl-CoA + Chloramphenicol <=> CoA + Chloramphenicol 3-acetate (rxn02199; conditional)
Isonocardicin A <=> Nocardicin A (rxn02206; conditional)
UTP + H+ + L-Arabinose 1-phosphate <=> PPi + UDP-L-arabinose (rxn02208; gapfilling)
NAD + (R)-1,2-Propanediol <=> NADH + H+ + D-Lactaldehyde (rxn02209; conditional)
  requires: lactaldehyde reductase (EC 1.1.1.77)
2-Dehydro-3-deoxy-D-fuconate <=> Pyruvate + D-Lactaldehyde (rxn02210; conditional)
NAD + GSH + D-Lactaldehyde <=> NADH + H+ + (R)-S-Lactoylglutathione (rxn02211; gapfilling)
UDP-glucose + Indoleacetate <=> UDP + Indole-3-acetyl-beta-1-D-glucose (rxn02220; conditional)
ATP + L-Lysine + Indoleacetate <=> ADP + Phosphate + H+ + N6-[(Indol-3-yl)acetyl]-L-lysine (rxn02221; conditional)
HCN + Mercaptopyruvate <=> Pyruvate + H+ + Thiocyanate (rxn02230; conditional)
NADP + beta D-Galactose <=> NADPH + H+ + 3-Keto-beta-D-galactose (rxn02233; gapfilling)
Pyrazole + O-Acetyl-L-serine <=> Acetate + H+ + beta-Pyrazol-1-ylalanine (rxn02248; conditional)
3-phosphoadenylylsulfate + Renilla luciferin <=> Adenosine 3-5-bisphosphate + H+ + Luciferyl sulfate (rxn02249; conditional)
ADP + Phosphate + 3-Hydroxypropanoyl-CoA <=> ATP + CoA + Hydracrylic acid (rxn02260; conditional)
  requires: 3-hydroxyisobutyryl-CoA hydrolase (EC 3.1.2.4)
NAD + 2-Methylbutyryl-CoA <=> NADH + H+ + Tiglyl-CoA (rxn02267; conditional)
  requires: 2-methyl-branched-chain-enoyl-CoA reductase (EC 1.3.1.52)
NAD + CoA + 3MOP <=> NADH + CO2 + 2-Methylbutyryl-CoA (rxn02269; conditional)
Dihydrolipoamide + 2-Methylbutyryl-CoA <=> CoA + S-(2-Methylbutanoyl)-dihydrolipoamide (rxn02271; gapfilling)
H2O + O2 + 2,5-Dihydroxypyridine <=> Formate + 2 H+ + Maleamate (rxn02293; conditional)
2-Oxoglutarate + L-Diiodotyrosine <=> L-Glutamate + 3,5-Diiodo-4-hydroxyphenylpyruvate (rxn02294; conditional)
H2O + N2,6-Disulfo-D-glucosamine <=> Sulfate + H+ + N-Sulfo-D-glucosamine (rxn02301; conditional)
2-Oxoglutarate + (S)-3-Hydroxybutanoate <=> Acetoacetate + (R)-2-Hydroxyglutarate (rxn02306; conditional)
  requires: hydroxyacid-oxoacid transhydrogenase (EC 1.1.99.24)
O2 + Pyrogallol <=> 2 H+ + 4-Oxalocrotonate (rxn02323; conditional)
  requires: pyrogallol 1,2-oxygenase (EC 1.13.11.35)
2-Oxoglutarate + Ornithine <=> L-Glutamate + 2-Oxo-5-aminovalerate (rxn02325; conditional)
Urea + 2-Oxo-5-aminovalerate <=> H2O + 2-Oxo-5-guanidinopentanoate (rxn02327; gapfilling)
ATP + Nucleoside 5'-phosphate <=> AMP + H+ + 5'-Phosphonucleoside 3'-diphosphate (rxn02333; conditional)
UDP-glucose + Flavonol <=> UDP + H+ + Flavonol 3-O-D-glucoside (rxn02340; conditional)
1,3-Propanediamine + S-Adenosylmethioninamine <=> 2 H+ + 5-Methylthioadenosine + Bis(3-aminopropyl)amine (rxn02343; conditional)
Provitamin D3 <=> Vitamin D3 (rxn02372; gapfilling)
GTP + H+ + alpha-D-Hexose 1-phosphate <=> PPi + GDPhexose (rxn02378; conditional)
alpha-D-Hexose 1-phosphate <=> alpha-D-Hexose 6-phosphate (rxn02379; conditional)
NADP + 17alpha-Hydroxypregnenolone <=> NADPH + H+ + 17alpha-Hydroxyprogesterone (rxn02386; gapfilling)
NADPH + O2 + H+ + 17alpha-Hydroxyprogesterone <=> H2O + NADP + 21-Deoxycortisol (rxn02387; gapfilling)
H2O + sn-glycero-3-Phospho-1-inositol <=> H+ + Glycerol + Inositol 1-phosphate (rxn02389; conditional)
  requires: glycerophosphoinositol inositolphosphodiesterase (EC 3.1.4.43)
H2O + D-myo-Inositol 1,2-cyclic phosphate <=> H+ + Inositol 1-phosphate (rxn02390; conditional)
  requires: glycerophosphoinositol inositolphosphodiesterase (EC 3.1.4.43)
3-Lysolecithin <=> 2-Lysolecithin (rxn02391; conditional)
NAD + (R)-3-(4-Hydroxyphenyl)lactate <=> NADH + H+ + p-hydroxyphenylpyruvate (rxn02393; conditional)
  requires: (R)-4-hydroxyphenyllactate dehydrogenase (EC 1.1.1.222)
NADP + (R)-3-(4-Hydroxyphenyl)lactate <=> NADPH + H+ + p-hydroxyphenylpyruvate (rxn02395; conditional)
  requires: (R)-4-hydroxyphenyllactate dehydrogenase (EC 1.1.1.222)
N,N-Dimethylaniline N-oxide <=> Formaldehyde + N-Methylaniline (rxn02399; conditional)
H2O + 3-Hydroxyisobutyryl-CoA <=> CoA + H+ + 3-Hydroxyisobutyrate (rxn02406; conditional)
  requires: 3-hydroxyisobutyryl-CoA hydrolase (EC 3.1.2.4)
NADP + 1-Palmitoylglycerol 3-phosphate <=> NADPH + H+ + Palmitoylglycerone phosphate (rxn02410; conditional)
  requires: acylglycerone-phosphate reductase (EC 1.1.1.101)
CTP + H+ + N-Methylethanolamine phosphate <=> PPi + CDP-N-methylethanolamine (rxn02421; conditional)
ATP + Dihydrostreptomycin 6-phosphate <=> ADP + H+ + Dihydrostreptomycin 3'alpha,6-bisphosphate (rxn02436; conditional)
NADPH + O2 + 17alpha-Hydroxypregnenolone <=> H2O + NADP + Acetate + DHA (rxn02443; conditional)
4-(2-Aminophenyl)-2,4-dioxobutanoate <=> H2O + Kynurenate (rxn02467; gapfilling)
NADP + 2,6-Dioxo-6-phenylhexanoate <=> NADPH + H+ + 2,6-Dioxo-6-phenylhexa-3-enoate (rxn02479; conditional)
H2O + trans-2'-Carboxybenzalpyruvate <=> Pyruvate + o-Formylbenzoic acid (rxn02481; conditional)
H2O + GA2 <=> N-Acetyl-D-chondrosamine + LacCer (rxn02495; conditional)
NADP + D-Pinitol <=> NADPH + H+ + D-5-O-Methyl-2,3,5/4,6-pentahydroxycyclohexanone (rxn02501; conditional)
  requires: D-pinitol dehydrogenase (EC 1.1.1.142)
H2O + NAD + 3alpha,7alpha,12alpha-Trihydroxy-5beta-cholestan-26-al <=> NADH + 2 H+ + 3alpha,7alpha,12alpha-Trihydroxy-5beta-cholestanate (rxn02505; conditional)
Oxidized dithiothreitol + 3-Hydroxy-vitamin K <=> Dithiothreitol + Vitamin K1 oxide (rxn02510; conditional)
  requires: vitamin-K-epoxide reductase (warfarin-insensitive) (EC 1.1.4.2)
H2O + 4-Deoxy-beta-D-gluc-4-enuronosyl-(1,3)-N-acetyl-D-galactosamine 4-sulfate <=> Sulfate + H+ + 4-Deoxy-beta-D-gluc-4-enuronosyl-(1,3)-N-acetyl-D-galactosamine (rxn02511; conditional)
H2O + 4-Deoxy-beta-D-gluc-4-enuronosyl-(1,3)-N-acetyl-D-galactosamine 6-sulfate <=> Sulfate + H+ + 4-Deoxy-beta-D-gluc-4-enuronosyl-(1,3)-N-acetyl-D-galactosamine (rxn02512; conditional)
H2O + Bromochloromethane <=> Formaldehyde + 2 H+ + Cl- + HBr (rxn02515; conditional)
H+ + Propynoate + PQQH2 <=> H2O + Pyrroloquinoline-quinone + 2-Propyn-1-al (rxn02520; conditional)
H2O + DMAPP <=> PPi + Prenol (rxn02524; conditional)
NADP + 2-Propen-1-ol <=> NADPH + H+ + Propenal (rxn02549; conditional)
  requires: allyl-alcohol dehydrogenase (EC 1.1.1.54)
3 H2O + 4 NADP + Selenide <=> 4 NADPH + 3 H+ + Selenite (rxn02570; gapfilling)
O-Acetyl-L-serine + Selenide <=> Acetate + Selenocysteine (rxn02571; conditional)
H2O + Galactosylglycerol <=> Glycerol + Galactose (rxn02581; conditional)
Acetyl-CoA + Imidazole <=> CoA + H+ + N-Acetylimidazole (rxn02585; conditional)
H2O + Testololactone <=> H+ + Testolate (rxn02603; conditional)
Acetyl-CoA + Cysteamine <=> CoA + S-Acetylthioethanolamine (rxn02607; conditional)
H2O + Triacetate lactone <=> H+ + Triacetate (rxn02630; conditional)
Feruloyl-CoA + Mucic acid <=> CoA + O-Feruloylgalactarate (rxn02646; conditional)
2 HCN + Homocystine <=> H+ + Homocysteine + Thiocyanate + 2-Amino-4-cyanobutanoic acid (rxn02648; gapfilling)
PPi + Trichodiene <=> NPP (rxn02658; gapfilling)
H+ + L-2-Amino-acetoacetate => CO2 + Aminoacetone (rxn02666; conditional)
Carnitine + Octanoyl-CoA <=> CoA + L-Octanoylcarnitine (rxn02681; conditional)
ATP + Romicil <=> ADP + H+ + Oleandomycin 2'-O-phosphate (rxn02682; conditional)
Acetone + Pyruvate oxime <=> Pyruvate + Acetoxime (rxn02691; conditional)
  requires: oximinotransferase (EC 2.6.3.1)
2 DMAPP + Aspulvinone E <=> 2 PPi + Aspulvinone H (rxn02693; conditional)
H2O + 2 NAD + dTDP-galactose <=> 2 NADH + 3 H+ + dTDP-D-galacturonate (rxn02708; conditional)
  requires: dTDP-galactose 6-dehydrogenase (EC 1.1.1.186)
Gluconolactone + Sinapoyl-CoA <=> CoA + O-Sinapoylglucarolactone (rxn02723; conditional)
NADPH + H+ + UDP-4-oxo-6-deoxy-D-glucose <=> NADP + UDP-L-rhamnose (rxn02735; gapfilling)
UDP-glucosamine <=> UDP-galactosamine (rxn02737; conditional)
Acetyl-CoA + Glutaconic acid <=> Acetate + Glutaconyl-1-CoA (rxn02740; conditional)
H+ + 3MOP <=> CO2 + 2-Methylbutanal (rxn02748; conditional)
H2O + O2 + N1-Acetylspermine <=> H2O2 + N1-Acetylspermidine + 3-Aminopropanal (rxn02752; conditional)
  requires: non-specific polyamine oxidase (EC 1.5.3.17)
S-Adenosyl-L-methionine + 6-Hydroxymellein <=> S-Adenosyl-homocysteine + H+ + 6-Methoxymellein (rxn02765; conditional)
3-phosphoadenylylsulfate + Phenolic steroid <=> Adenosine 3-5-bisphosphate + H+ + Steroid O-sulfate (rxn02773; conditional)
2-Oxoglutarate + T3 <=> L-Glutamate + 3,5,3'-Triiodothyropyruvate (rxn02778; conditional)
H2O + Xanthurenate <=> 4-(2-Amino-3-hydroxyphenyl)-2,4-dioxobutanoate (rxn02780; gapfilling)
NADH + O2 + H+ + 2-Biphenylol <=> H2O + NAD + 3-Phenylcatechol (rxn02786; conditional)
FADH2 + Chenodiol <=> H2O + FAD + Lithocholate (rxn02797; conditional)
3-phosphoadenylylsulfate + Taurolithocholate <=> Adenosine 3-5-bisphosphate + H+ + Taurolithocholate sulfate (rxn02801; conditional)
ATP + Isobutyrate <=> ADP + 2-Methylpropionyl phosphate (rxn02812; conditional)
Benzyl thiocyanate <=> Benzyl isothiocyanate (rxn02818; conditional)